EC 1.5.1.3: dihydrofolate reductase (BRENDA) (part 9 of 34)
Reaction: 5,6,7,8-tetrahydrofolate + NADP+ = 7,8-dihydrofolate + NADPH + H+

Inhibitors (-) (continued):
- 5,5'-dithiobis(2-nitrobenzoate); Glycine max, Daucus carota, Mus musculus [Reddy 1976, Toth 1987, Fan 1980]
- 5,6,7,8-tetrahydrofolate (non-competitive product inhibition); Mycobacterium tuberculosis [Czekster 2011]
- 5-((10,11-dihydro-5H-dibenzo[b,f]azepin-5-yl)methyl)-pyrimidine-2,4-diamine; Mycobacterium avium, Pneumocystis carinii, Rattus norvegicus, Toxoplasma gondii [Bag 2010]
- 5-((4-methoxyphenylamino)methyl)pyrimidine-2,4-diamine; Mycobacterium avium, Pneumocystis carinii, Rattus norvegicus, Toxoplasma gondii [Bag 2010]
- 5-((5H-dibenzo[b,f]azepin-5-yl)methyl)pyrimidine-2,4-diamine; Mycobacterium avium, Pneumocystis carinii, Rattus norvegicus, Toxoplasma gondii [Bag 2010]
- 5-((benzo[d]oxazol-2-ylthio)methyl)pyrimidine-2,4-diamine; Mycobacterium avium, Pneumocystis carinii, Rattus norvegicus, Toxoplasma gondii [Bag 2010]
- 5-((methyl(naphthalen-1-yl)amino)methyl)pyrimidine-2,4-diamine; Mycobacterium avium, Pneumocystis carinii, Rattus norvegicus, Toxoplasma gondii [Bag 2010]
- 5-((naphthalen-1-ylamino)methyl)pyrimidine-2,4-diamine; Mycobacterium avium, Pneumocystis carinii, Rattus norvegicus, Toxoplasma gondii [Bag 2010]
- 5-(3,4,5-trimethoxy-benzyl)-pyrimidine-2,4-diamine (IC50: 18 nM, 0.03 mM 7,8-dihydrofolate); Escherichia coli [Zolli-Juran 2003]
- 5-(3,4-dichlorophenyl)-6-ethylpyrimidine-2,4-diamine; Homo sapiens, Plasmodium falciparum [Kamchonwongpaisan 2005]
- 5-(3-chlorophenyl)-6-(3-phenylpropyl)pyrimidine-2,4-diamine; Mycobacterium avium [Bag 2009]
- 5-(3-chlorophenyl)-6-ethylpyrimidine-2,4-diamine; Homo sapiens, Plasmodium falciparum [Kamchonwongpaisan 2005]
- 5-(4-bromophenyl)-6-ethylpyrimidine-2,4-diamine; Homo sapiens, Plasmodium falciparum [Kamchonwongpaisan 2005]
- 5-(4-chlorophenyl)-1,3,5-triazaspiro[5.5]undeca-1,3-diene-2,4-diamine (competitive inhibition); Trypanosoma brucei brucei [Tassone 2021]
- 5-(4-chlorophenyl)-6-(4-methoxyphenyl)pyrimidine-2,4-diamine; Homo sapiens, Plasmodium falciparum [Kamchonwongpaisan 2005]
- 5-(4-chlorophenyl)-6-ethylpyrimidine-2,4-diamine; Homo sapiens, Plasmodium falciparum [Kamchonwongpaisan 2005]
- 5-(4-chlorophenyl)-6-isobutylpyrimidine-2,4-diamine; Homo sapiens, Plasmodium falciparum [Kamchonwongpaisan 2005]
- 5-(4-chlorophenyl)-6-isopropylpyrimidine-2,4-diamine; Homo sapiens, Plasmodium falciparum [Kamchonwongpaisan 2005]
- 5-(4-chlorophenyl)-6-phenylpyrimidine-2,4-diamine; Plasmodium falciparum [Kamchonwongpaisan 2005]
- 5-(4-chlorophenyl)-6-phenylpyrimidine-2,4-diamine (very high Ki-value); Homo sapiens [Kamchonwongpaisan 2005]
- 5-(4-chlorophenyl)-6-propylpyrimidine-2,4-diamine; Homo sapiens, Plasmodium falciparum [Kamchonwongpaisan 2005]
- 5-(5-[[(2,4-diamino-6-quinazolinyl)methyl](propyl)amino]-2-methoxyphenoxy) pentanoate; Homo sapiens, Trypanosoma cruzi [Schormann 2010]
- 5-(methoxymethyl)-6-[[(3,4,5-trimethoxyphenyl)amino]methyl]pyrido[2,3-d]pyrimidine-2,4-diamine; Homo sapiens [Srivastava 2008]
- 5-[(E)-benzylideneamino]-6-methoxy-N4-phenylpyrimidine-2,4-diamine; Homo sapiens [Garro Martinez 2017]
- 5-[(R/S)-2-(2'-methoxyphenyl)-3-methylbutyl]furo[2,3-d]-pyrimidine-2,4-diamine; Homo sapiens, Mus musculus [Gangjee 2009a]
- 5-[(R/S)-2-(2'-methoxyphenyl)-3-methylpentyl]furo[2,3-d]pyrimidine-2,4-diamine; Homo sapiens, Mus musculus [Gangjee 2009a]
- 5-[(R/S)-2-(2'-methoxyphenyl)-4-methylpentyl]furo[2,3-d]pyrimidine-2,4-diamine; Homo sapiens, Mus musculus [Gangjee 2009a]
- 5-[(R/S)-2-(2'-methoxyphenyl)hexyl]furo[2,3-d]pyrimidine-2,4-diamine; Homo sapiens, Mus musculus [Gangjee 2009a]
- 5-[(R/S)-2-(2'-methoxyphenyl)pentyl]furo[2,3-d]pyrimidine-2,4-diamine; Homo sapiens, Mus musculus [Gangjee 2009a]
- 5-[(R/S)-2-cyclopropyl-2-(2'-methoxyphenyl)ethyl]furo-[2,3-d]pyrimidine-2,4-diamine; Homo sapiens, Mus musculus [Gangjee 2009a]
- 5-[(Z/E)-2-(2'-methoxyphenyl)-3-methylbut-1-en-1-yl]-furo[2,3-d]pyrimidine-2,4-diamine; Homo sapiens, Mus musculus [Gangjee 2009a]
- 5-[(Z/E)-2-(2'-methoxyphenyl)-3-methylpent-1-en-1-yl]-furo[2,3-d]pyrimidine-2,4-diamine; Homo sapiens, Mus musculus [Gangjee 2009a]
- 5-[(Z/E)-2-(2'-methoxyphenyl)-4-methylpent-1-en-1-yl]-furo[2,3-d]pyrimidine-2,4-diamine; Homo sapiens, Mus musculus [Gangjee 2009a]
- 5-[(Z/E)-2-(2'-methoxyphenyl)hex-1-en-1-yl]furo[2,3-d]-pyrimidine-2,4-diamine; Homo sapiens, Mus musculus [Gangjee 2009a]
- 5-[(Z/E)-2-(2'-methoxyphenyl)pent-1-en-1-yl]furo[2,3-d]-pyrimidine-2,4-diamine; Homo sapiens, Mus musculus [Gangjee 2009a]
- 5-[(Z/E)-2-cyclopropyl-2-(2'-methoxyphenyl)vinyl]furo-[2,3-d]pyrimidine-2,4-diamine; Homo sapiens, Mus musculus [Gangjee 2009a]
- 5-[3-(2,5-dimethoxybiphenyl-4-yl)but-1-yn-1-yl]-6-methylpyrimidine-2,4-diamine; Bacillus anthracis [Beierlein 2010]
- 5-[3-(2,5-dimethoxyphenyl)prop-1-yn-1-yl]-6-ethylpyrimidine-2,4-diamine; Staphylococcus aureus, Candida albicans, [Candida] glabrata, Bacillus anthracis [Frey 2009, Paulsen 2013, Beierlein 2010]
- 5-[3-(2,5-dimethoxyphenyl)prop-1-yn-1-yl]-6-methylpyrimidine-2,4-diamine; Staphylococcus aureus, Bacillus anthracis [Frey 2009, Beierlein 2010]
- 5-[3-(2,5-dimethoxyphenyl)prop-1-yn-1-yl]-6-propylpyrimidine-2,4-diamine; Staphylococcus aureus [Frey 2009]
- 5-[3-(2,5-dimethoxyphenyl)prop-1-yn-1-yl]pyrimidine-2,4-diamine; Staphylococcus aureus [Frey 2009]
- 5-[3-(2-methoxy-2',6'-dimethylbiphenyl-4-yl)but-1-yn-1-yl]-6-methylpyrimidine-2,4-diamine; Staphylococcus aureus [Frey 2009]
- 5-[3-(2-methoxy-2'-methylbiphenyl-4-yl)but-1-yn-1-yl]-6-methylpyrimidine-2,4-diamine; Staphylococcus aureus [Frey 2009]
- 5-[3-(2-methoxybiphenyl-4-yl)but-1-yn-1-yl]-6-methylpyrimidine-2,4-diamine; Staphylococcus aureus, Bacillus anthracis [Frey 2009, Beierlein 2010]
- 5-[3-(3-methoxybiphenyl-4-yl)but-1-yn-1-yl]-6-methylpyrimidine-2,4-diamine; Bacillus anthracis [Beierlein 2010]
- 5-[3-(5-methoxy-2',6'-dimethylbiphenyl-3-yl)but-1-yn-1-yl]-6-methylpyrimidine-2,4-diamine; Staphylococcus aureus [Frey 2009]
- 5-[3-(5-methoxy-2'-methylbiphenyl-3-yl)but-1-yn-1-yl]-6-methylpyrimidine-2,4-diamine; Staphylococcus aureus [Frey 2009]
- 5-[3-(5-methoxy-3',5'-dimethyl[1,1'-biphenyl]-3-yl)but-1-yn-1-yl]-6-methylpyrimidine-2,4-diamine; Homo sapiens, Klebsiella pneumoniae [Lamb 2014]
- 5-[3-(5-methoxy-4'-methylbiphenyl-3-yl)but-1-yn-1-yl]-6-methylpyrimidine-2,4-diamine; Staphylococcus aureus, Candida albicans, [Candida] glabrata [Frey 2009, Paulsen 2013]
- 5-[3-(5-methoxy[1,1'-biphenyl]-3-yl)but-1-yn-1-yl]-6-methylpyrimidine-2,4-diamine; Homo sapiens, Klebsiella pneumoniae [Lamb 2014]
- 5-[3-(5-methoxybiphenyl-3-yl)but-1-yn-1-yl]-6-methylpyrimidine-2,4-diamine; [Candida] glabrata, Homo sapiens, Staphylococcus aureus, Bacillus anthracis [Liu 2009, Frey 2009, Beierlein 2010]
- 5-[3-(biphenyl-3-yl)prop-1-yn-1-yl]-6-ethylpyrimidine-2,4-diamine; Bacillus anthracis [Beierlein 2010]
- 5-[3-[(2,4-diamino-5-methylpyrido[2,3-d]pyrimidin-6-yl)methyl]-4-methoxyphenoxy]pentanoic acid (50% inhibition of growth in culture at 0.00167 mM); Bacillus cereus [Joska 2006]
- 5-[3-[3-(2,3-dihydro-1,4-benzodioxin-6-yl)-5-methoxyphenyl]but-1-yn-1-yl]-6-ethylpyrimidine-2,4-diamine; Candida albicans, [Candida] glabrata [Paulsen 2013]
- 5-[3-[3-(2,3-dihydro-1,4-benzodioxin-6-yl)-5-methoxyphenyl]prop-1-yn-1-yl]-6-ethylpyrimidine-2,4-diamine; Candida albicans, [Candida] glabrata [Paulsen 2013]
- 5-[3-[3-methoxy-5-(morpholin-4-yl)phenyl]but-1-yn-1-yl]-6-methylpyrimidine-2,4-diamine; Candida albicans, [Candida] glabrata [Paulsen 2013]
- 5-[3-[3-methoxy-5-(pyridin-4-yl)phenyl]but-1-yn-1-yl]-6-methylpyrimidine-2,4-diamine; Candida albicans, [Candida] glabrata [Paulsen 2013]
- 5-[3-methoxy-3-(3,4,5-trimethoxyphenyl)prop-1-yn-1-yl]-6-methylpyrimidine-2,4-diamine; [Candida] glabrata, Homo sapiens, Staphylococcus aureus, Bacillus anthracis [Liu 2009, Frey 2009, Beierlein 2010]
- 5-ethyl-6-([[2-methoxy-5-(trifluoromethyl)phenyl]amino]methyl)pyrido[2,3-d]pyrimidine-2,4-diamine; Homo sapiens, Mycobacterium avium [Srivastava 2008, Bag 2009]
- 5-ethyl-6-(phenylsulfanyl)-7H-pyrrolo[2,3-d]pyrimidine-2,4-diamine; Homo sapiens [Garro Martinez 2017]
- 5-ethyl-6-[(4-methoxyphenyl)sulfanyl]-7H-pyrrolo[2,3-d]pyrimidine-2,4-diamine; Homo sapiens [Garro Martinez 2017]
- 5-ethyl-6-[(4-nitrophenyl)sulfanyl]-7H-pyrrolo[2,3-d]pyrimidine-2,4-diamine; Homo sapiens [Garro Martinez 2017]
- 5-ethyl-6-[(naphthalen-1-yl)sulfanyl]-7H-pyrrolo[2,3-d]pyrimidine-2,4-diamine; Homo sapiens [Garro Martinez 2017]
- 5-ethyl-6-[(naphthalen-2-yl)sulfanyl]-7H-pyrrolo[2,3-d]pyrimidine-2,4-diamine; Homo sapiens [Garro Martinez 2017]
- 5-ethyl-6-[(quinolin-8-yl)sulfanyl]-7H-pyrrolo[2,3-d]pyrimidine-2,4-diamine; Homo sapiens [Garro Martinez 2017]
- 5-ethyl-6-[[(2-methoxy-5-methylphenyl)amino]methyl]pyrido[2,3-d]pyrimidine-2,4-diamine; Homo sapiens, Mycobacterium avium [Srivastava 2008, Bag 2009]
- 5-fluorodeoxyuridine monophosphate; Trypanosoma brucei [Gibson 2016]
- 5-fluorouracil; Trypanosoma brucei [Gibson 2016]
- 5-methoxy-6-[[(3,4,5-trimethoxyphenyl)amino]methyl]pyrido[2,3-d]pyrimidine-2,4-diamine; Mycobacterium avium [Bag 2009]
- 5-methyl-6-[(1,2,3,4-tetrahydronaphthalen-1-ylamino)methyl]pyrido[2,3-d]pyrimidine-2,4-diamine; Homo sapiens [Srivastava 2008]
- 5-methyl-6-[(5,6,7,8-tetrahydronaphthalen-1-ylamino)methyl]pyrido[2,3-d]pyrimidine-2,4-diamine; Homo sapiens [Srivastava 2008]
- 5-methyl-6-[(naphthalen-1-ylamino)methyl]pyrido[2,3-d]pyrimidine-2,4-diamine; Homo sapiens [Srivastava 2008]
- 5-methyl-6-[(naphthalen-1-ylsulfanyl)methyl]pyrido[2,3-d]pyrimidine-2,4-diamine; Homo sapiens [Srivastava 2008]
- 5-methyl-6-[(naphthalen-2-ylamino)methyl]pyrido[2,3-d]pyrimidine-2,4-diamine; Homo sapiens [Srivastava 2008]
- 5-methyl-6-[(naphthalen-2-ylsulfanyl)methyl]pyrido[2,3-d]pyrimidine-2,4-diamine; Mycobacterium avium [Bag 2009]
- 5-methyl-6-[(pyren-1-ylamino)methyl]pyrido[2,3-d]pyrimidine-2,4-diamine; Homo sapiens [Srivastava 2008]
- 5-methyl-6-[(quinolin-3-ylamino)methyl]pyrido[2,3-d]pyrimidine-2,4-diamine; Homo sapiens [Srivastava 2008]
- 5-methyl-6-[(quinolin-5-ylamino)methyl]pyrido[2,3-d]pyrimidine-2,4-diamine; Homo sapiens [Srivastava 2008]
- 5-methyl-6-[(quinolin-6-ylamino)methyl]pyrido[2,3-d]pyrimidine-2,4-diamine; Homo sapiens [Srivastava 2008]
- 5-methyl-6-[[(3,4,5-trimethoxyphenyl)amino]methyl]pyrido[2,3-d]pyrimidine-2,4-diamine; Homo sapiens, Mycobacterium avium [Srivastava 2008, Bag 2009]
- 5-methyl-6-[[(3,4,5-trimethoxyphenyl)sulfanyl]methyl]pyrido[2,3-d]pyrimidine-2,4-diamine; Homo sapiens, Mycobacterium avium [Srivastava 2008, Bag 2009]
- 5-methyl-6-[[(3-methylphenyl)sulfanyl]methyl]pyrido[2,3-d]pyrimidine-2,4-diamine; Homo sapiens, Mycobacterium avium [Srivastava 2008, Bag 2009]
- 5-methyltetrahydrofolate; Leishmania tropica [Meek 1985]
- 5-nitro-6-methylamino-isocytosine (inhibitor of dihydropteroate synthase, also acts on dihydrofolate reductase); Bacillus anthracis [Bennett 2007]
- 5-phenyl-6-((3R,4S)-3,4,5-trihydroxypentyl)pyrimidine-2,4-diamine (selective inhibition of Mycobacterium tuberculosis enzyme, little effect on human or yeast enzyme); Homo sapiens [El-Hamamsy 2007]
- 6,6-dimethyl-1-(4-methylphenyl)-1,6-dihydro-1,3,5-triazine-2,4-diamine; Escherichia coli [Srinivasan 2015a]
- 6,6-dimethyl-1-[3-(4-phenylbutyl)phenyl]-1,6-dihydro-1,3,5-triazine-2,4-diamine (uncompetitive versus NADPH, competitive versus 7,8-dihydrofolate); Escherichia coli [Srinivasan 2015a]
- 6,7-bis(4-aminophenyl)pteridine-2,4-diamine (NSC61642); Escherichia coli [Srinivasan 2015b]
- 6,7-dimethyl-5,6,7,8-tetrahydro-quinazoline-2,4-diamine (IC50: 790 nM, 0.03 mM 7,8-dihydrofolate); Escherichia coli [Zolli-Juran 2003]
- 6-((10,11-dihydro-5H-dibenzo[b,f]azepin-5-yl)methyl)-1,3,5-triazine-2,4-diamine; Mycobacterium avium, Pneumocystis carinii, Rattus norvegicus, Toxoplasma gondii [Bag 2010]
- 6-((10H-phenothiazin-10-yl)methyl)-1,3,5-triazine-2,4-diamine; Mycobacterium avium, Pneumocystis carinii, Rattus norvegicus, Toxoplasma gondii [Bag 2010]
- 6-((2-chloro-10H-phenothiazin-10-yl)methyl)-1,3,5-triazine-2,4-diamine; Mycobacterium avium, Pneumocystis carinii, Rattus norvegicus, Toxoplasma gondii [Bag 2010]
- 6-((5-methoxy-2-methylphenylamino)methyl)-5-methylpyrido[2,3-d]pyrimidine-2,4-diamine; Mycobacterium avium [Bag 2009]
- 6-(([4-chlorotricyclo[4.4.0.02,5]deca-1(10),2(5),6,8-tetraen-7-yl]amino)methyl)pteridine-2,4-diamine; Escherichia coli, Homo sapiens [Banjanac 2009]
- 6-(2-(5H-dibenzo[b,f]azepin-5-yl)ethoxy)pyrimidine-2,4-diamine; Mycobacterium avium, Pneumocystis carinii, Rattus norvegicus, Toxoplasma gondii [Bag 2010]
- 6-(2-[4-(benzyloxy)phenyl]ethyl)quinazoline-2,4-diamine (50% inhibition at 0.000059 mM); Trypanosoma cruzi [Khabnadideh 2005]
- 6-(2-[4-(benzyloxy)phenyl]ethyl)quinazoline-2,4-diamine (50% inhibition at 0.0001 mM); Trypanosoma brucei rhodesiense [Khabnadideh 2005]
- 6-(2-[4-(benzyloxy)phenyl]ethyl)quinazoline-2,4-diamine (50% inhibition at 0.00012 mM); Leishmania major [Khabnadideh 2005]
- 6-(2-[4-(benzyloxy)phenyl]ethyl)quinazoline-2,4-diamine (50% inhibition at 0.00185 mM); Homo sapiens [Khabnadideh 2005]
- 6-(2-[4-(benzyloxy)phenyl]ethyl)quinazoline-2,4-diamine (50% inhibition at 0.0138 mM); Leishmania donovani [Khabnadideh 2005]
- 6-(3,4,5-trimethoxybenzyloxy)pyrimidine-2,4-diamine; Mycobacterium avium, Pneumocystis carinii, Rattus norvegicus, Toxoplasma gondii [Bag 2010]
- 6-(4-trifluoromethyl-phenoxy)-quinazoline-2,4-diamine (IC50: 660 nM, 0.03 mM 7,8-dihydrofolate); Escherichia coli [Zolli-Juran 2003]
- 6-([(1E)-(4-methoxyphenyl)methylene]amino)-2-(methylthio)-3-phenylquinazolin-4(3H)-one (50% inhibition at 0.002 mM); Bos taurus [Al-Rashood 2006]
- 6-([(2,5-dipropoxyphenyl)amino]methyl)-5-methylpyrido[2,3-d]pyrimidine-2,4-diamine (ratio of IC50 of human to Mycobacterium tuberculosis enzyme 65); Mycobacterium tuberculosis [da Cunha 2008]
- 6-([(2-bromo-3,4,5-trimethoxyphenyl)amino]methyl)quinazoline-2,4-diamine (50% inhibition of growth in culture at 0.0011 mM); Bacillus cereus [Joska 2006]
- 6-([(2-butoxy-5-ethoxyoxyphenyl)amino]methyl)-5-methylpyrido[2,3-d]pyrimidine-2,4-diamine (ratio of IC50 of human to Mycobacterium tuberculosis enzyme 2.8); Mycobacterium tuberculosis [da Cunha 2008]
- 6-([(2-butoxy-5-propoxyphenyl)amino]methyl)-5-methylpyrido[2,3-d]pyrimidine-2,4-diamine (ratio of IC50 of human to Mycobacterium tuberculosis enzyme 19); Mycobacterium tuberculosis [da Cunha 2008]
- 6-([(2-ethoxy-5-butoxyphenyl)amino]methyl)-5-methylpyrido[2,3-d]pyrimidine-2,4-diamine (ratio of IC50 of human to Mycobacterium tuberculosis enzyme 4.1); Mycobacterium tuberculosis [da Cunha 2008]
- 6-([(3-nitrophenyl)amino]methyl)pteridine-2,4-diamine; Escherichia coli, Homo sapiens [Banjanac 2009]
- 6-([(4-aminophenyl)amino]methyl)pteridine-2,4-diamine; Escherichia coli, Homo sapiens [Banjanac 2009]
- 6-([(4-ethoxyphenyl)amino]methyl)pteridine-2,4-diamine; Escherichia coli, Homo sapiens [Banjanac 2009]
- 6-([5-quinolylamino]-methyl)-2,4-diamino-5-methylpyrido[2,3-d]pyrimidine (enzyme-bound crystal structure analysis for inhibitor screening and docking studies, PDB ID 1KMS); Homo sapiens [Banjanac 2009]
- 6-([[2-(difluoromethoxy)-5-methylphenyl]amino]methyl)-5-methylpyrido[2,3-d]pyrimidine-2,4-diamine; Mycobacterium avium [Bag 2009]
- 6-([[2-(difluoromethoxy)phenyl]amino]methyl)-5-methylpyrido[2,3-d]pyrimidine-2,4-diamine; Homo sapiens [Srivastava 2008]
- 6-([[2-bromo-5-(trifluoromethyl)phenyl]amino]methyl)-5-methylpyrido[2,3-d]pyrimidine-2,4-diamine; Homo sapiens, Mycobacterium avium [Srivastava 2008, Bag 2009]
- 6-([[2-fluoro-5-(trifluoromethyl)phenyl]amino]methyl)-5-methylpyrido[2,3-d]pyrimidine-2,4-diamine; Homo sapiens, Mycobacterium avium [Srivastava 2008, Bag 2009]
- 6-([[2-methoxy-5-(trifluoromethyl)phenyl](methyl)amino]methyl)-5-methylpyrido[2,3-d]pyrimidine-2,4-diamine; Mycobacterium avium [Bag 2009]
- 6-([[2-methoxy-5-(trifluoromethyl)phenyl]amino]methyl)-5-methylpyrido[2,3-d]pyrimidine-2,4-diamine; Homo sapiens, Mycobacterium avium [Srivastava 2008, Bag 2009]
- 6-([[3-methoxy-5-(trifluoromethyl)phenyl]amino]methyl)-5-methylpyrido[2,3-d]pyrimidine-2,4-diamine; Homo sapiens, Mycobacterium avium [Srivastava 2008, Bag 2009]
- 6-([[4-(difluoromethoxy)phenyl]amino]methyl)-5-methylpyrido[2,3-d]pyrimidine-2,4-diamine; Mycobacterium avium [Bag 2009]
- 6-([[4-(fluoromethoxy)phenyl]amino]methyl)-5-methylpyrido[2,3-d]pyrimidine-2,4-diamine; Homo sapiens [Srivastava 2008]
- 6-([butyl(phenyl)amino]methyl)pteridine-2,4-diamine; Escherichia coli, Homo sapiens [Banjanac 2009]
- 6-([ethyl(phenyl)amino]methyl)pteridine-2,4-diamine; Escherichia coli, Homo sapiens [Banjanac 2009]
- 6-([methyl(3-nitrophenyl)amino]methyl)pteridine-2,4-diamine; Escherichia coli, Homo sapiens [Banjanac 2009]
- 6-([methyl(phenyl)amino]methyl)pteridine-2,4-diamine; Escherichia coli, Homo sapiens [Banjanac 2009]
- 6-([phenyl(prop-2-en-1-yl)amino]methyl)pteridine-2,4-diamine; Escherichia coli, Homo sapiens [Banjanac 2009]
- 6-([phenyl(propan-2-yl)amino]methyl)pteridine-2,4-diamine; Escherichia coli, Homo sapiens [Banjanac 2009]
- 6-([phenyl(propyl)amino]methyl)pteridine-2,4-diamine; Escherichia coli, Homo sapiens [Banjanac 2009]
- 6-([tricyclo[4.4.0.02,5]deca-1(10),2(5),6,8-tetraen-7-ylamino]methyl)pteridine-2,4-diamine; Escherichia coli, Homo sapiens [Banjanac 2009]
- 6-([tricyclo[4.4.0.02,5]deca-1(10),2(5),6,8-tetraen-8-ylamino]methyl)pteridine-2,4-diamine; Escherichia coli, Homo sapiens [Banjanac 2009]
- 6-[(2,4-dichlorophenyl)sulfanyl]-5-ethyl-7H-pyrrolo[2,3-d]pyrimidine-2,4-diamine; Homo sapiens [Garro Martinez 2017]
- 6-[(2,5-dimethoxyphenyl)sulfanyl]-5-ethyl-7H-pyrrolo[2,3-d]pyrimidine-2,4-diamine; Homo sapiens [Garro Martinez 2017]
- 6-[(2,6-dimethylphenyl)sulfanyl]-5-ethyl-7H-pyrrolo[2,3-d]pyrimidine-2,4-diamine; Homo sapiens [Garro Martinez 2017]
- 6-[(3,4-dichlorophenyl)sulfanyl]-5-ethyl-7H-pyrrolo[2,3-d]pyrimidine-2,4-diamine; Homo sapiens [Garro Martinez 2017]
- 6-[(3,4-dimethoxyanilino)methyl]-2,4-quinazolinediamine; Homo sapiens, Trypanosoma cruzi [Schormann 2010]
- 6-[(4-bromophenyl)sulfanyl]-5-ethyl-7H-pyrrolo[2,3-d]pyrimidine-2,4-diamine; Homo sapiens [Garro Martinez 2017]
- 6-[(4-methoxybenzyl)(methyl)amino]-2-(methylsulfanyl)-3-phenylquinazolin-4(3H)-one (50% inhibition at 0.001 mM); Bos taurus [Al-Rashood 2006]
- 6-[(9H-fluoren-2-ylamino)methyl]-5-methylpyrido[2,3-d]pyrimidine-2,4-diamine; Homo sapiens [Srivastava 2008]
- 6-[(9H-fluoren-9-ylamino)methyl]-5-methylpyrido[2,3-d]pyrimidine-2,4-diamine; Homo sapiens [Srivastava 2008]
- 6-[(anthracen-9-ylamino)methyl]-5-methylpyrido[2,3-d]pyrimidine-2,4-diamine; Homo sapiens [Srivastava 2008]
- 6-[(fluoranthen-3-ylamino)methyl]-5-methylpyrido[2,3-d]pyrimidine-2,4-diamine; Homo sapiens [Srivastava 2008]
- 6-[(isoquinolin-5-ylamino)methyl]-5-methylpyrido[2,3-d]pyrimidine-2,4-diamine; Homo sapiens [Srivastava 2008]
- 6-[(phenylamino)methyl]pteridine-2,4-diamine; Escherichia coli, Homo sapiens [Banjanac 2009]
- 6-[(tricyclo[4.3.0.07,9]nona-1,3,5-trien-3-ylamino)methyl]pteridine-2,4-diamine; Escherichia coli, Homo sapiens [Banjanac 2009]
- 6-[2-(2,5-dimethoxyphenyl)ethyl]-5-methylpyrido[2,3-d]pyrimidine-2,4-diamine; Homo sapiens, Mycobacterium avium [Srivastava 2008, Bag 2009]
- 6-[2-(3,5-dimethoxyphenyl)ethyl]-5-methylpyrido[2,3-d]pyrimidine-2,4-diamine; Homo sapiens, Mycobacterium avium [Srivastava 2008, Bag 2009]
- 6-[2-(4-butoxyphenyl)ethyl]quinazoline-2,4-diamine (50% inhibition at 0.000042 mM); Trypanosoma cruzi [Khabnadideh 2005]
- 6-[2-(4-butoxyphenyl)ethyl]quinazoline-2,4-diamine (50% inhibition at 0.000044 mM); Leishmania major [Khabnadideh 2005]
- 6-[2-(4-butoxyphenyl)ethyl]quinazoline-2,4-diamine (50% inhibition at 0.00023mM); Trypanosoma brucei rhodesiense [Khabnadideh 2005]
- 6-[2-(4-butoxyphenyl)ethyl]quinazoline-2,4-diamine (50% inhibition at 0.0017 mM); Leishmania donovani [Khabnadideh 2005]
- 6-[2-(4-butoxyphenyl)ethyl]quinazoline-2,4-diamine (50% inhibition at 0.00204 mM); Homo sapiens [Khabnadideh 2005]
- 6-[2-(4-ethoxyphenyl)ethyl]quinazoline-2,4-diamine (50% inhibition at 0.000041 mM); Trypanosoma cruzi [Khabnadideh 2005]
- 6-[2-(4-ethoxyphenyl)ethyl]quinazoline-2,4-diamine (50% inhibition at 0.000081 mM); Trypanosoma brucei rhodesiense [Khabnadideh 2005]
- 6-[2-(4-ethoxyphenyl)ethyl]quinazoline-2,4-diamine (50% inhibition at 0.00018 mM); Leishmania major [Khabnadideh 2005]
- 6-[2-(4-ethoxyphenyl)ethyl]quinazoline-2,4-diamine (50% inhibition at 0.002 mM); Leishmania donovani [Khabnadideh 2005]
- 6-[2-(4-ethoxyphenyl)ethyl]quinazoline-2,4-diamine (50% inhibition at 0.00234 mM); Homo sapiens [Khabnadideh 2005]
- 6-[2-(4-hexoxyphenyl)ethyl]quinazoline-2,4-diamine (50% inhibition at 0.000095 mM); Trypanosoma brucei rhodesiense [Khabnadideh 2005]
- 6-[2-(4-hexoxyphenyl)ethyl]quinazoline-2,4-diamine (50% inhibition at 0.00011 mM); Trypanosoma cruzi [Khabnadideh 2005]
- 6-[2-(4-hexoxyphenyl)ethyl]quinazoline-2,4-diamine (50% inhibition at 0.000177 mM); Leishmania major [Khabnadideh 2005]
- 6-[2-(4-hexoxyphenyl)ethyl]quinazoline-2,4-diamine (50% inhibition at 0.0021 mM); Leishmania donovani [Khabnadideh 2005]
- 6-[2-(4-hexoxyphenyl)ethyl]quinazoline-2,4-diamine (50% inhibition at 0.00347 mM); Homo sapiens [Khabnadideh 2005]
- 6-[2-(4-octyloxyphenyl)ethyl]quinazoline-2,4-diamine (50% inhibition at 0.000123 mM); Leishmania major [Khabnadideh 2005]
- 6-[2-(4-octyloxyphenyl)ethyl]quinazoline-2,4-diamine (50% inhibition at 0.00022 mM); Trypanosoma cruzi [Khabnadideh 2005]
- 6-[2-(4-octyloxyphenyl)ethyl]quinazoline-2,4-diamine (50% inhibition at 0.00035 mM); Trypanosoma brucei rhodesiense [Khabnadideh 2005]
- 6-[2-(4-octyloxyphenyl)ethyl]quinazoline-2,4-diamine (50% inhibition at 0.002 mM); Leishmania donovani [Khabnadideh 2005]
- 6-[2-(4-octyloxyphenyl)ethyl]quinazoline-2,4-diamine (50% inhibition at 0.01289 mM); Homo sapiens [Khabnadideh 2005]
- 6-[3-[(2,4-diamino-5-methylpyrido[2,3-d]pyrimidin-6-yl)methyl]-4-methoxyphenoxy]hexanoic acid (50% inhibition of growth in culture at 0.00051 mM); Bacillus cereus [Joska 2006]
- 6-[3-[(2,4-diamino-5-methylpyrido[2,3-d]pyrimidin-6-yl)methyl]-4-methoxyphenyl]hex-5-ynoic acid (50% inhibition of growth in culture at 0.00190 mM); Bacillus cereus [Joska 2006]
- 6-[[(2,5-dibromophenyl)amino]methyl]-5-methylpyrido[2,3-d]pyrimidine-2,4-diamine; Homo sapiens, Mycobacterium avium [Srivastava 2008, Bag 2009]
- 6-[[(2,5-dibutoxyphenyl)amino]methyl]-5-methylpyrido[2,3-d]pyrimidine-2,4-diamine; Mycobacterium avium [Bag 2009]
- 6-[[(2,5-dichlorophenyl)amino]methyl]-5-methylpyrido[2,3-d]pyrimidine-2,4-diamine; Homo sapiens, Mycobacterium avium [Srivastava 2008, Bag 2009]
- 6-[[(2,5-diethoxyphenyl)(methyl)amino]methyl]-5-methylpyrido[2,3-d]pyrimidine-2,4-diamine; Mycobacterium avium [Bag 2009]
- 6-[[(2,5-diethoxyphenyl)amino]methyl]-5-methylpyrido[2,3-d]pyrimidine-2,4-diamine; Homo sapiens, Trypanosoma cruzi, Mycobacterium avium [Schormann 2008, Srivastava 2008, Bag 2009]
- 6-[[(2,5-difluorophenyl)amino]methyl]-5-methylpyrido[2,3-d]pyrimidine-2,4-diamine; Homo sapiens, Mycobacterium avium [Srivastava 2008, Bag 2009]
- 6-[[(2,5-dimethoxyphenyl)amino]methyl]-5-(methoxymethyl)pyrido[2,3-d]pyrimidine-2,4-diamine; Homo sapiens, Mycobacterium avium [Srivastava 2008, Bag 2009]
- 6-[[(2,5-dimethoxyphenyl)amino]methyl]-5-ethylpyrido[2,3-d]pyrimidine-2,4-diamine; Homo sapiens, Mycobacterium avium [Srivastava 2008, Bag 2009]
- 6-[[(2,5-dimethoxyphenyl)amino]methyl]-5-methylpyrido[2,3-d]pyrimidine-2,4-diamine; Homo sapiens, Mycobacterium avium [Srivastava 2008, Bag 2009]
- 6-[[(2,5-dimethoxyphenyl)sulfanyl]methyl]-5-methylpyrido[2,3-d]pyrimidine-2,4-diamine; Homo sapiens, Mycobacterium avium [Srivastava 2008, Bag 2009]
- 6-[[(2,5-dimethylphenyl)amino]methyl]-5-methylpyrido[2,3-d]pyrimidine-2,4-diamine; Homo sapiens, Mycobacterium avium [Srivastava 2008, Bag 2009]
- 6-[[(2,5-dimethylphenyl)amino]methyl]-5-methylpyrido[2,3-d]pyrimidine-2,4-diamine (identified from docking studies); Plasmodium falciparum [Adane 2008]
- 6-[[(2,5-dipropoxyphenyl)amino]methyl]-5-methylpyrido[2,3-d]pyrimidine-2,4-diamine; Homo sapiens [Srivastava 2008]
- 6-[[(2-chloro-4,6-dimethylphenyl)amino]methyl]-5-methylpyrido[2,3-d]pyrimidine-2,4-diamine; Homo sapiens, Mycobacterium avium [Srivastava 2008, Bag 2009]
- 6-[[(2-chloro-4-fluoro-5-methylphenyl)amino]methyl]-5-methylpyrido[2,3-d]pyrimidine-2,4-diamine; Homo sapiens, Mycobacterium avium [Srivastava 2008, Bag 2009]
- 6-[[(2-chloro-5-methylphenyl)amino]methyl]-5-methylpyrido[2,3-d]pyrimidine-2,4-diamine; Homo sapiens, Mycobacterium avium [Srivastava 2008, Bag 2009]
- 6-[[(2-chlorophenyl)amino]methyl]-5-methylpyrido[2,3-d]pyrimidine-2,4-diamine; Homo sapiens, Mycobacterium avium [Srivastava 2008, Bag 2009]
- 6-[[(2-fluoro-5-methylphenyl)amino]methyl]-5-methylpyrido[2,3-d]pyrimidine-2,4-diamine; Homo sapiens, Mycobacterium avium [Srivastava 2008, Bag 2009]
- 6-[[(2-methoxy-5-methylphenyl)amino]methyl]-5-methylpyrido[2,3-d]pyrimidine-2,4-diamine; Homo sapiens, Mycobacterium avium [Srivastava 2008, Bag 2009]
- 6-[[(3,4,5-trimethoxyphenyl)amino]methyl]pyrido[2,3-d]pyrimidine-2,4-diamine; Homo sapiens, Mycobacterium avium [Srivastava 2008, Bag 2009]
- 6-[[(3,4-dichlorophenyl)amino]methyl]-5-methylpyrido[2,3-d]pyrimidine-2,4-diamine; Homo sapiens, Mycobacterium avium [Srivastava 2008, Bag 2009]
- 6-[[(3,4-dimethoxyphenyl)amino]methyl]-5-(methoxymethyl)pyrido[2,3-d]pyrimidine-2,4-diamine; Homo sapiens, Mycobacterium avium [Srivastava 2008, Bag 2009]
- 6-[[(3,4-dimethoxyphenyl)amino]methyl]-5-methylpyrido[2,3-d]pyrimidine-2,4-diamine; Homo sapiens, Plasmodium falciparum, Mycobacterium avium [Srivastava 2008, Adane 2008, Bag 2009]
- 6-[[(3,4-dimethoxyphenyl)sulfanyl]methyl]-5-methylpyrido[2,3-d]pyrimidine-2,4-diamine; Homo sapiens, Mycobacterium avium [Srivastava 2008, Bag 2009]
- 6-[[(3,5-dimethoxyphenyl)(methyl)amino]methyl]-5-methylpyrido[2,3-d]pyrimidine-2,4-diamine; Mycobacterium avium [Bag 2009]
- 6-[[(3,5-dimethoxyphenyl)amino]methyl]-5-methylpyrido[2,3-d]pyrimidine-2,4-diamine; Homo sapiens, Mycobacterium avium [Srivastava 2008, Bag 2009]
- 6-[[(3-bromo-4-methylphenyl)amino]methyl]-5-methylpyrido[2,3-d]pyrimidine-2,4-diamine; Homo sapiens, Mycobacterium avium [Srivastava 2008, Bag 2009]
- 6-[[(3-chloro-2-methylphenyl)amino]methyl]-5-methylpyrido[2,3-d]pyrimidine-2,4-diamine; Homo sapiens, Mycobacterium avium [Srivastava 2008, Bag 2009]
- 6-[[(3-chloro-4-methylphenyl)amino]methyl]-5-methylpyrido[2,3-d]pyrimidine-2,4-diamine; Homo sapiens [Srivastava 2008]
- 6-[[(3-chlorophenyl)amino]methyl]-5-methylpyrido[2,3-d]pyrimidine-2,4-diamine; Homo sapiens [Srivastava 2008]
- 6-[[(3-chlorophenyl)sulfanyl]methyl]-5-methylpyrido[2,3-d]pyrimidine-2,4-diamine; Homo sapiens, Mycobacterium avium [Srivastava 2008, Bag 2009]
- 6-[[(3-ethoxy-5-methoxyphenyl)amino]methyl]-5-methylpyrido[2,3-d]pyrimidine-2,4-diamine; Mycobacterium avium [Bag 2009]
- 6-[[(3-fluoro-4-methoxyphenyl)amino]methyl]-5-methylpyrido[2,3-d]pyrimidine-2,4-diamine; Homo sapiens, Mycobacterium avium [Srivastava 2008, Bag 2009]
- 6-[[(3-methoxy-5-propoxyphenyl)amino]methyl]-5-methylpyrido[2,3-d]pyrimidine-2,4-diamine; Mycobacterium avium [Bag 2009]
- 6-[[(3-methoxybiphenyl-4-yl)amino]methyl]-5-methylpyrido[2,3-d]pyrimidine-2,4-diamine; Homo sapiens, Mycobacterium avium [Srivastava 2008, Bag 2009]
- 6-[[(3-methoxyphenyl)sulfanyl]methyl]-5-methylpyrido[2,3-d]pyrimidine-2,4-diamine; Homo sapiens, Mycobacterium avium [Srivastava 2008, Bag 2009]
- 6-[[(4-bromo-2,6-dimethylphenyl)amino]methyl]-5-methylpyrido[2,3-d]pyrimidine-2,4-diamine; Homo sapiens, Mycobacterium avium [Srivastava 2008, Bag 2009]
- 6-[[(4-bromo-2-methylphenyl)amino]methyl]-5-methylpyrido[2,3-d]pyrimidine-2,4-diamine; Homo sapiens, Mycobacterium avium [Srivastava 2008, Bag 2009]
- 6-[[(4-bromo-3-methylphenyl)amino]methyl]-5-methylpyrido[2,3-d]pyrimidine-2,4-diamine; Homo sapiens [Srivastava 2008]
- 6-[[(4-butoxy-3-methoxyphenyl)amino]methyl]-5-methylpyrido[2,3-d]pyrimidine-2,4-diamine; Homo sapiens [Srivastava 2008]
- 6-[[(4-chloro-2-methoxy-5-methylphenyl)amino]methyl]-5-methylpyrido[2,3-d]pyrimidine-2,4-diamine; Homo sapiens, Mycobacterium avium [Srivastava 2008, Bag 2009]
- 6-[[(4-chloro-2-methylphenyl)amino]methyl]-5-methylpyrido[2,3-d]pyrimidine-2,4-diamine; Homo sapiens, Mycobacterium avium [Srivastava 2008, Bag 2009]
- 6-[[(4-chloronaphthalen-1-yl)amino]methyl]-5-methylpyrido[2,3-d]pyrimidine-2,4-diamine; Homo sapiens [Srivastava 2008]
- 6-[[(4-chlorophenyl)amino]methyl]-5-(methoxymethyl)pyrido[2,3-d]pyrimidine-2,4-diamine; Homo sapiens [Srivastava 2008]
- 6-[[(4-chlorophenyl)amino]methyl]-5-methoxypyrido[2,3-d]pyrimidine-2,4-diamine; Mycobacterium avium [Bag 2009]
- 6-[[(4-chlorophenyl)amino]methyl]-5-methylpyrido[2,3-d]pyrimidine-2,4-diamine; Homo sapiens, Mycobacterium avium [Srivastava 2008, Bag 2009]
- 6-[[(4-chlorophenyl)amino]methyl]pyrido[2,3-d]pyrimidine-2,4-diamine; Homo sapiens, Mycobacterium avium [Srivastava 2008, Bag 2009]
- 6-[[(4-chlorophenyl)sulfanyl]methyl]-5-methylpyrido[2,3-d]pyrimidine-2,4-diamine; Homo sapiens, Mycobacterium avium [Srivastava 2008, Bag 2009]
- 6-[[(5-chloro-2-methylphenyl)amino]methyl]-5-methylpyrido[2,3-d]pyrimidine-2,4-diamine; Homo sapiens, Mycobacterium avium [Srivastava 2008, Bag 2009]
- 6-[[(5-fluoro-2-methylphenyl)amino]methyl]-5-methylpyrido[2,3-d]pyrimidine-2,4-diamine; Homo sapiens, Mycobacterium avium [Srivastava 2008, Bag 2009]
- 6-[[(5-methoxy-2-methylphenyl)amino]methyl]-5-methylpyrido[2,3-d]pyrimidine-2,4-diamine; Homo sapiens [Srivastava 2008]
- 6-amino-3-pentadecylphenyl beta-D-glucoside (i.e. 1357, a dual-site inhibitor, that targets both the substrate and cofactor binding site); Bacillus anthracis [Bennett 2009]
- 6-ethyl-5-(4-methoxyphenyl)pyrimidine-2,4-diamine; Homo sapiens, Plasmodium falciparum [Kamchonwongpaisan 2005]

References:
[Reddy 1976] Reddy, V.A.; Rao, N.A. Dihydrofolate reductase from soybean seedlings. Characterization of the enzyme purified by affinity chromatography (1976), Arch. Biochem. Biophys., 174, 675-683.
[Meek 1985] Meek, T.D.; Garvey, E.P.; Santi, D.V. Purification and characterization of the bifunctional thymidylate synthetase-dihydrofolate reductase from methotrexate-resistant Leishmania tropica (1985), Biochemistry, 24, 678-686.
[Toth 1987] Toth, I.; Lazar, G.; Goodman, H.M. Purification and immunochemical charaterization of a dihydrofolate reductase-thymidylate synthase enzyme complex from wild-carrot cells (1987), EMBO J., 6, 1853-1858.
[Fan 1980] Fan, C.C.; Vitols, K.S.; Huennekens, F.M. Inhibition of dihydrofolate reductase by methotrexate: a new look at an old problem (1980), Adv. Enzyme Regul., 18, 41-52.
[Zolli-Juran 2003] Zolli-Juran, M.; Cechetto, J.D.; Hartlen, R.; Daigle, D.M.; Brown, E.D. High throughput screening identifies novel inhibitors of Escherichia coli dihydrofolate reductase that are competitive with dihydrofolate (2003), Bioorg. Med. Chem. Lett., 13, 2493-2496.
[Kamchonwongpaisan 2005] Kamchonwongpaisan, S.; Vanichtanankul, J.; Tarnchompoo, B.; Yuvaniyama, J.; Taweechai, S.; Yuthavong, Y. Stoichiometric selection of tight-binding inhibitors by wild-type and mutant forms of malarial (Plasmodium falciparum) dihydrofolate reductase (2005), Anal. Chem., 77, 1222-1227.
[Joska 2006] Joska, T.M.; Anderson, A.C. Structure-activity relationships of Bacillus cereus and Bacillus anthracis dihydrofolate reductase: toward the identification of new potent drug leads (2006), Antimicrob. Agents Chemother., 50, 3435-3443.
[Khabnadideh 2005] Khabnadideh, S.; Pez, D.; Musso, A.; Brun, R.; Perez, L.M.; Gonzalez-Pacanowska, D.; Gilbert, I.H. Design, synthesis and evaluation of 2,4-diaminoquinazolines as inhibitors of trypanosomal and leishmanial dihydrofolate reductase (2005), Bioorg. Med. Chem., 13, 2637-2649.
[Al-Rashood 2006] Al-Rashood, S.T.; Aboldahab, I.A.; Nagi, M.N.; Abouzeid, L.A.; Abdel-Aziz, A.A.; Abdel-Hamide, S.G.; Youssef, K.M.; Al-Obaid, A.M.; El-Subbagh, H.I. Synthesis, dihydrofolate reductase inhibition, antitumor testing, and molecular modeling study of some new 4(3H)-quinazolinone analogs (2006), Bioorg. Med. Chem., 14, 8608-8621.
[El-Hamamsy 2007] El-Hamamsy, M.H.; Smith, A.W.; Thompson, A.S.; Threadgill, M.D. Structure-based design, synthesis and preliminary evaluation of selective inhibitors of dihydrofolate reductase from Mycobacterium tuberculosis (2007), Bioorg. Med. Chem., 15, 4552-4576.
[da Cunha 2008] da Cunha, E.F.; Ramalho, T.C.; Reynolds, R.C. Binding mode analysis of 2,4-diamino-5-methyl-5-deaza-6-substituted pteridines with Mycobacterium tuberculosis and human dihydrofolate reductases (2008), J. Biomol. Struct. Dyn., 25, 377-385.
[Bennett 2007] Bennett, B.C.; Xu, H.; Simmerman, R.F.; Lee, R.E.; Dealwis, C.G. Crystal structure of the anthrax drug target, Bacillus anthracis dihydrofolate reductase (2007), J. Med. Chem., 50, 4374-4381.
[Schormann 2008] Schormann, N.; Senkovich, O.; Walker, K.; Wright, D.L.; Anderson, A.C.; Rosowsky, A.; Ananthan, S.; Shinkre, B.; Velu, S.; Chattopadhyay, D. Structure-based approach to pharmacophore identification, in silico screening, and three-dimensional quantitative structure-activity relationship studies for inhibitors of Trypanosoma cruzi dihydrofolate reductase function (2008), Proteins, 73, 889-901.
[Srivastava 2008] Srivastava, V.; Kumar, A.; Mishra, B.N.; Siddiqi, M.I. Molecular docking studies on DMDP derivatives as human DHFR inhibitors (2008), Bioinformation, 3, 180-188.
[Gangjee 2009a] Gangjee, A.; Li, W.; Lin, L.; Zeng, Y.; Ihnat, M.; Warnke, L.A.; Green, D.W.; Cody, V.; Pace, J.; Queener, S.F. Design, synthesis, and X-ray crystal structures of 2,4-diaminofuro[2,3-d]pyrimidines as multireceptor tyrosine kinase and dihydrofolate reductase inhibitors (2009), Bioorg. Med. Chem., 17, 7324-7336.
[Liu 2009] Liu, J.; Bolstad, D.B.; Smith, A.E.; Priestley, N.D.; Wright, D.L.; Anderson, A.C. Probing the active site of Candida glabrata dihydrofolate reductase with high resolution crystal structures and the synthesis of new inhibitors (2009), Chem. Biol. Drug Des., 73, 62-74.
[Adane 2008] Adane, L.; Bharatam, P.V. Modelling and informatics in the analysis of P. falciparum DHFR enzyme inhibitors (2008), Curr. Med. Chem., 15, 1552-1569.
[Banjanac 2009] Banjanac, M.; Tatic, I.; Ivezic, Z.; Tomic, S.; Dumic, J. Pyrimido-pyrimidines: A novel class of dihydrofolate reductase inhibitors (2009), Food Technol. Biotechnol., 47, 236-245.
[Frey 2009] Frey, K.M.; Liu, J.; Lombardo, M.N.; Bolstad, D.B.; Wright, D.L.; Anderson, A.C. Crystal structures of wild-type and mutant methicillin-resistant Staphylococcus aureus dihydrofolate reductase reveal an alternate conformation of NADPH that may be linked to trimethoprim resistance (2009), J. Mol. Biol., 387, 1298-1308.
[Bennett 2009] Bennett, B.C.; Wan, Q.; Ahmad, M.F.; Langan, P.; Dealwis, C.G. X-ray structure of the ternary MTX-NADPH complex of the anthrax dihydrofolate reductase: a pharmacophore for dual-site inhibitor design (2009), J. Struct. Biol., 166, 162-171.
[Bag 2009] Bag, S.; Tawari, N.; Degani, M. Insight into inhibitory activity of mycobacterial dihydrofolate reductase inhibitors by in-silico molecular modeling approaches (2009), QSAR Comb. Sci., 28, 296-311.
[Bag 2010] Bag, S.; Tawari, N.R.; Degani, M.S.; Queener, S.F. Design, synthesis, biological evaluation and computational investigation of novel inhibitors of dihydrofolate reductase of opportunistic pathogens (2010), Bioorg. Med. Chem., 18, 3187-3197.
[Schormann 2010] Schormann, N.; Velu, S.E.; Murugesan, S.; Senkovich, O.; Walker, K.; Chenna, B.C.; Shinkre, B.; Desai, A.; Chattopadhyay, D. Synthesis and characterization of potent inhibitors of Trypanosoma cruzi dihydrofolate reductase (2010), Bioorg. Med. Chem., 18, 4056-4066.
[Czekster 2011] Czekster, C.M.; Vandemeulebroucke, A.; Blanchard, J.S. Kinetic and chemical mechanism of the dihydrofolate reductase from Mycobacterium tuberculosis (2011), Biochemistry, 50, 367-375.
[Paulsen 2013] Paulsen, J.L.; Viswanathan, K.; Wright, D.L.; Anderson, A.C. Structural analysis of the active sites of dihydrofolate reductase from two species of Candida uncovers ligand-induced conformational changes shared among species (2013), Bioorg. Med. Chem. Lett., 23, 1279-1284.
[Beierlein 2010] Beierlein, J.M.; Karri, N.G.; Anderson, A.C. Targeted mutations of Bacillus anthracis dihydrofolate reductase condense complex structure-activity relationships (2010), J. Med. Chem., 53, 7327-7336.
[Lamb 2014] Lamb, K.M.; Lombardo, M.N.; Alverson, J.; Priestley, N.D.; Wright, D.L.; Anderson, A.C. Crystal structures of Klebsiella pneumoniae dihydrofolate reductase bound to propargyl-linked antifolates reveal features for potency and selectivity (2014), Antimicrob. Agents Chemother., 58, 7484-7491 .
[Srinivasan 2015a] Srinivasan, B.; Tonddast-Navaei, S.; Skolnick, J. Ligand binding studies, preliminary structure-activity relationship and detailed mechanistic characterization of 1-phenyl-6,6-dimethyl-1,3,5-triazine-2,4-diamine derivatives as inhibitors of Escherichia coli dihydrofolate reductase (2015), Eur. J. Med. Chem., 103, 600-614 .
[Srinivasan 2015b] Srinivasan, B.; Skolnick, J. Insights into the slow-onset tight-binding inhibition of Escherichia coli dihydrofolate reductase detailed mechanistic characterization of pyrrolo [3,2-f] quinazoline-1,3-diamine and its derivatives as novel tight-binding inhibitors (2015), FEBS J., 282, 1922-1938 .
[Garro Martinez 2017] Garro Martinez, J.; Andrada, M.; Vega-Hissi, E.; Garibotto, F.; Nogueras, M.; Rodri­guez, R.; Cobo, J.; Enriz, R.; Estrada, M. Dihydrofolate reductase inhibitors a quantitative structure-activity relationship study using 2D-QSAR and 3D-QSAR methods (2017), Med. Chem. Res., 26, 247-261 .
[Gibson 2016] Gibson, M.W.; Dewar, S.; Ong, H.B.; Sienkiewicz, N.; Fairlamb, A.H. Trypanosoma brucei DHFR-TS revisited characterisation of a bifunctional and highly unstable recombinant dihydrofolate reductase-thymidylate synthase (2016), PLoS Negl. Trop. Dis., 10, e0004714 .
[Tassone 2021] Tassone, G.; Landi, G.; Linciano, P.; Francesconi, V.; Tonelli, M.; Tagliazucchi, L.; Costi, M.P.; Mangani, S.; Pozzi, C. Evidence of pyrimethamine and cycloguanil analogues as dual inhibitors of Trypanosoma brucei pteridine reductase and dihydrofolate reductase (2021), Pharmaceuticals, 14, 636 .